Quingestanol acetate (USAN)
KEGG drug D05679

Properties
Formula: C27H36O3
Exact mass: 408.2664
Mol weight: 408.57

Efficacy
Contraceptive, Progesterone receptor agonist

Targets
NR3C3 (PGR)

Pathways of the targets
Oocyte meiosis (hsa04114)
Progesterone-mediated oocyte maturation (hsa04914)
Estrogen signaling pathway (hsa04915)

Interactions
Drug interaction

Class
Hormonal agent
DG02004  Progesterone
DG01666  Progesterone receptor agonist

Classification
Anatomical Therapeutic Chemical (ATC) classification > G GENITO URINARY SYSTEM AND SEX HORMONES > G03 SEX HORMONES AND MODULATORS OF THE GENITAL SYSTEM > G03A HORMONAL CONTRACEPTIVES FOR SYSTEMIC USE > G03AC Progestogens > G03AC04 Quingestanol
Drug groups > Hormonal agent > DG02004  Progesterone
Drug groups > Hormonal agent > DG01666  Progesterone receptor agonist
Target-based classification of drugs > Nuclear receptors > Estrogen like receptors > 3-Ketosteroid receptor > NR3C3 (PGR)

Comment
Progestin
ATC code: G03AC04

Cross-references
CAS: 3000-39-3
PubChem: 47207340
LigandBox: D05679
J-GLOBAL: J7.660K
